Organism: Homo sapiens
Source: DisGeNet, disease

Members (3):
- AMT, GCSH, GLDC

Category: Hyperglycinemia, Nonketotic, Type III